# BCKDK, branched chain ketoacid dehydrogenase kinase (Macaca mulatta)

Lipid-related gene in the LIPID MAPS Proteome Database (LMP013886). Gene ID 712985. UniProt F7FRI9.

Alternate names: [3-methyl-2-oxobutanoate dehydrogenase [lipoamide]] kinase, mitochondrial;
Map Location: chromosome:20
GO function: protein kinase activity (IEA)
GO component: mitochondrion (IEA)
Domains: Branched-chain alpha-ketoacid dehydrogenase kinase/Pyruvate dehydrogenase kinase, N-terminal; Histidine kinase-like ATPase, C-terminal domain; Signal transduction histidine kinase, core; Signal transduction histidine kinase-related protein, C-terminal